EXOC3: pathway-derived functional interactions
Reactome functional interaction network. Organism: Homo sapiens.

- EXOC3 acts on [activation] AQP3, AQP5.
- EXOC3 is acted on by [activation, same complex, shared input] RAB11A, RAB8A.
- EXOC3 is acted on by [activation, shared input] RHOQ.
- EXOC3 is acted on by [activation] AFDN, ARF6, C2CD5, CDH1, CTNNA1, CTNNB1, CTNND1, MYH9, MYO5A, NECTIN2, RAB10, RAB13, RAB14, RAC1.
- EXOC3 is acted on by [catalysis, same complex, shared input] MYO1C, RALA.
- EXOC3 is functionally linked, without direction, to [same complex, same reaction] CALM3.
- EXOC3 is functionally linked, without direction, to [same complex, shared input] ASAP1, CNGA2, CNGA4, CNGB1, EXOC1, EXOC2, EXOC4, EXOC5, EXOC6, EXOC7, EXOC8, PKD1, RAB11FIP3, RAB3IP, RHO.
- EXOC3 is functionally linked, without direction, to [same reaction] STX4.
- EXOC3 is functionally linked, without direction, to [shared input] TRIP10.